A biochemical reaction

[Equation]
Pseudopaline + NADP+ + H2O <=> N-[(3S)-3-Amino-3-carboxypropyl]-L-histidine + 2-Oxoglutarate + NADPH + H+

[Pathways]
- D-Amino acid metabolism (map00470)

Name of this reaction: pseudopaline:NADP+ oxidoreductase [N-[(3S)-3-amino-3-carboxypropyl]-L-histidine]-forming
KEGG reaction R13703

[Orthologs]
- staphylopine/pseudopaline/yersinopine dehydrogenase (cntM, K23122)

[Comment]
- NAD+ (see R13704)
